SPP2 (Homo sapiens): relations recorded in Comparative Toxicogenomics Database
Gene-to-gene relations here were derived automatically, often by joining two papers through a shared chemical. They need not mean that one gene acts on the other.

SPP2 has its expression controlled by PPARA [PMID 19710929].
SPP2 is affected by 17beta-estradiol [PMID 20106945]; 2,2',4,4'-Tetrabromodiphenyl ether [PMID 31675489]; 2,3,7,8-tetrachlorodibenzodioxine [PMID 19692669, 21296121]; 2,4,6-tribromophenol [PMID 31675489]; 3,3',5,5'-tetrabromobisphenol A [PMID 31675489]; CGP 52608 [PMID 28238834]; O-methyleugenol [PMID 32234424]; Rosiglitazone [PMID 25572481]; aflatoxin B1 [PMID 20106945, 27153756]; benzo[a]pyrene [PMID 27901495, 32234424]; bisphenol A [PMID 31675489]; cyclosporin A [PMID 20106945]; disodium selenite [PMID 18175754]; perfluorononanoic acid [PMID 32588087]; perfluorooctane-1-sulfonic acid [PMID 32588087, 37528559]; perfluorooctanoic acid [PMID 19162173, 32588087]; pirinixic acid [PMID 19710929]; propanal [PMID 26079696]; silicon dioxide [PMID 25895662]; sodium arsenite [PMID 28589171, 29301061, 37682722]; troglitazone [PMID 25572481]; uranium atom [PMID 15672453]; valproic acid [PMID 29154799].
SPP2 is in a complex with RORA.